5-HT2B receptor
Class: G protein-coupled receptor
Family: 5-Hydroxytryptamine receptors
Genes: human HTR2B; mouse Htr2b; rat Htr2b

Ligands:
- Endogenous: 5-hydroxytryptamine (agonist, full agonist; pKi 7.9-8.4; human; PMID 15322733, 12954071, 11104741, 8078486, 15466450)
- Endogenous: 5-hydroxytryptamine (agonist, full agonist; pKi 8.0; rat; PMID 8450835)
- Approved drug: cabergoline (agonist, full agonist; pKi 8.9; human; PMID 12388666)
- Approved drug: ergotamine (agonist, partial agonist; pKi 8.5-8.9; human; PMID 15322733, 11104741)
- Approved drug: lorcaserin (agonist, full agonist, selective; pKi 6.8; human; PMID 18252809)
- Approved drug: lorcaserin (agonist, full agonist, selective; pEC50 6.0; human; PMID 18252809)
- Approved drug: methylergonovine (agonist, partial agonist; pKi 9.3; human; PMID 15322733, 11104741)
- Approved drug: methysergide (agonist, partial agonist; pKi 8.0-9.4; human; PMID 15322733, 11104741, 9459568)
- Approved drug: methysergide (agonist, partial agonist; pKi 8.2; rat; PMID 8450835)
- Approved drug: pergolide (agonist, full agonist; pKi 8.2; human; PMID 12388666)
- Approved drug: pindolol (agonist, full agonist; pKi 5.7; human; PMID 15322733)
- Approved drug: agomelatine (antagonist; pKi 6.6; human; PMID 12750432)
- Approved drug: apomorphine (antagonist; pKi 6.9; human; PMID 12388666)
- Approved drug: bromocriptine (antagonist; pKi 7.3; human; PMID 12388666)
- Approved drug: clozapine (antagonist; pKi 8.0-8.8; human; PMID 9732398, 15322733, 9459568)
- Approved drug: fluoxetine (antagonist; pKi 5.3; human; PMID 11104741)
- Approved drug: haloperidol (antagonist; pKi 5.8-6.4; human; PMID 9459568)
- Approved drug: ketanserin (antagonist; pKi 6.1-6.7; human; PMID 15322733, 8845011, 12738034, 8078486, 9459568)
- Approved drug: ketanserin (antagonist; pKi 5.4; rat; PMID 8450835)
- Approved drug: lisuride (antagonist; pKi 8.9; human; PMID 12388666)
- Approved drug: melatonin (antagonist; pKi 5.2; human; PMID 12750432)
- Approved drug: mianserin (antagonist; pKi 7.9-8.8; human; PMID 15322733, 9459568, 10455251)
- Approved drug: mianserin (antagonist; pKi 7.3; rat; PMID 8450835)
- Approved drug: pindolol (antagonist; pKi 5.7; human; PMID 15322733)
- Approved drug: sarpogrelate (antagonist; pKi 6.6; human; PMID 12738034)
- Approved drug: tegaserod (antagonist; pKi 8.4; human; PMID 15466450)
- Approved drug: terguride (antagonist; pKi 8.2; human; PMID 12388666)
- Approved drug: trazodone (antagonist; pKi 7.1; human; PMID 15322733, 11104741)
- Approved drug: xanomeline (antagonist; pKi 7.7; human; PMID 9884068)
- Approved drug: yohimbine (antagonist; pKi 7.3; rat; PMID 8450835)
- Approved drug: yohimbine (antagonist; pKi 7.4-7.9; human; PMID 8078486, 9459568, 10455251)
- α-methyl-5-HT (agonist, full agonist; pKi 7.9-8.3; human; PMID 15322733, 8078486, 15466450)
- α-methyl-5-HT (agonist, full agonist; pKi 8.0; rat; PMID 8450835)
- (+)-DOI (agonist, full agonist; pKi 7.6; human; PMID 15322733)
- (+)-LSD (agonist, full agonist; pKi 9.0; human; PMID 15322733)
- (+)-norfenfluramine (agonist, full agonist; pKi 8.0; human; PMID 11104741)
- (-)-norfenfluramine (agonist, full agonist; pKi 7.3; human; PMID 11104741)
- (R)-DOI (agonist, full agonist; pKi 7.3-7.4; human; PMID 15322733, 9857084)
- (R)-DOI (agonist, full agonist; pKi 7.7; human; PMID 12954071)
- 2-methyl-5-HT (agonist, full agonist; pKi 6.6; rat; PMID 8450835)
- 5-CT (agonist, full agonist; pKi 6.7-6.9; human; PMID 15322733, 8078486)
- 5-CT (agonist, full agonist; pKi 6.8; rat; PMID 8078486, 8450835)
- 5-MeOT (agonist, full agonist; pKi 8.0; rat; PMID 8450835)
- 8-OH-DPAT (agonist, full agonist; pKi 5.4; rat; PMID 8450835)
- 8-OH-DPAT (agonist, full agonist; pKi 5.4; human; PMID 15322733)
- m-chlorophenylpiperazine (agonist, partial agonist; pKi 7.6; rat; PMID 8450835)
- m-chlorophenylpiperazine (agonist, partial agonist; pKi 7.4-8.5; human; PMID 15322733, 11104741, 9933142, 9459568, 12970106)
- AL-37350A (agonist, full agonist; pKi 8.3; human; PMID 12954071)
- BRL-15572 (agonist, partial agonist; pKi 7.4; human; PMID 9303567)
- BW723C86 (agonist, full agonist, selective; pKi 7.3-8.6; human; PMID 15322733, 15466450, 12970106)
- CGS-12066 (agonist, full agonist; pKi 6.1; human; PMID 15322733)
- DOI (agonist, full agonist; pKi 7.6-7.7; human; PMID 9933142, 8078486, 12970106)
- DOI (agonist, full agonist; pKi 7.6; rat; PMID 8078486, 8450835)
- GR 127935 (agonist, partial agonist; pKi 6.2; human; PMID 9303567)
- LY344864 (agonist, full agonist; pKi 5.8; human; PMID 9395253)
- Lysergide (agonist, biased agonist; pKi 8.4; human; PMID 23519215)
- Lysergide (agonist, full agonist; pKi 8.3; rat; PMID 12213075)
- MK-212 (agonist, full agonist; pKi 6.2-6.8; human; PMID 15322733, 12970106)
- MK-212 (agonist, full agonist; pKi 6.4; rat; PMID 8450835)
- ORG-37684 (agonist, full agonist; pKi 7.4; human; PMID 15322733)
- Org 12962 (agonist, full agonist; pKi 7.0; human; PMID 15322733)
- RU 24969 (agonist, full agonist; pKi 7.8; rat; PMID 8450835)
- RU 24969 (agonist, full agonist; pKi 6.9; human; PMID 15322733)
- Ro 60-0175 (agonist, full agonist, selective; pKi 8.3; human; PMID 15322733)
- S 16924 (agonist, full agonist; pKi 8.4; human; PMID 9732398)
- SB 216641 (agonist, partial agonist; pKi 5.8; human; PMID 9303567)
- TFMPP (agonist, full agonist; pKi 7.2; human; PMID 15322733)
- TFMPP (agonist, full agonist; pKi 7.1; rat; PMID 8450835)
- VER-3323 (agonist, full agonist; pKi 7.5; human; PMID 15322733)
- [125I]DOI (agonist, full agonist; pKd 7.6-7.7; human)
- [3H]5-HT (agonist, full agonist; pKd 8.1; rat; PMID 8450835)
- [3H]LSD (agonist, full agonist; pKd 8.7; human; PMID 12738034)
- brolamfetamine (agonist, full agonist; pKi 7.4-7.6; human; PMID 15322733, 9933142)
- capeserod (agonist, partial agonist; pKi 5.8; human; PMID 12130738)
- dihydroergocryptine (agonist, biased agonist; pKi 7.5; human; PMID 23519215)
- norfenfluramine (agonist, full agonist; pKi 7.3; human; PMID 11104741)
- quinpirole (agonist, full agonist; pKi 5.0-6.5; human; PMID 12388666, 15322733)
- quipazine (agonist, full agonist; pKi 7.1; human; PMID 15322733)
- quipazine (agonist, full agonist; pKi 6.9; rat; PMID 8450835)
- relenopride (agonist; pKi 7.5; human; PMID 25316608)
- tryptamine (agonist, full agonist; pKi 7.0; rat; PMID 8450835)
- tryptamine (agonist, full agonist; pKi 7.0; human; PMID 15322733)
- 1-naphthylpiperazine (antagonist; pKi 8.4-9.0; human; PMID 8078486, 9459568)
- 1-naphthylpiperazine (antagonist; pKi 8.3-8.4; rat; PMID 8078486, 8450835)
- BF-1 (antagonist, selective; pKi 10.1; human; PMID 25666387)
- EGIS-7625 (antagonist, selective; pKi 9.0; human; PMID 15107597)
- L-741,626 (antagonist; pKi 6.2; human; PMID 10869410)
- LY53857 (antagonist; pKi 8.2; rat; PMID 8450835)
- LY53857 (antagonist; pKi 8.8-9.1; human; PMID 9459568)
- LY86057 (antagonist; pKi 7.9; rat; PMID 8450835)
- RS-102221 (antagonist; pKi 6.0-6.1; human; PMID 15322733, 9225287)
- RS-127445 (antagonist, selective; pKi 9.0-9.5; human; PMID 15322733, 10455251)
- S33084 (antagonist; pKi 6.8; human; PMID 10869410)
- SB 204741 (antagonist; pKi 6.9; human; PMID 15322733)
- SB 206553 (antagonist; pKi 7.6-8.5; human; PMID 15322733, 15466450)
- SB 215505 (antagonist; pKi 8.3; human; PMID 10188965)
- SB 221284 (antagonist; pKi 8.6; human; PMID 15322733)
- SB 224289 (antagonist; pKi 5.9; human; PMID 15322733)
- SB 228357 (antagonist; pKi 8.0-8.1; human; PMID 10188965, 10737744)
- SB 242084 (antagonist; pKi 6.8-7.0; human; PMID 15322733, 9225286)
- SB 243213 (antagonist; pKi 7.0; human; PMID 10737744)
- SB 277011-A (antagonist; pKi 5.9; human; PMID 10945872)
- SDZ SER-082 (antagonist; pKi 6.7; human; PMID 15322733)
- [3H]mesulergine (antagonist, inverse agonist; pKd 7.9; human; PMID 15322733)
- [3H]rauwolscine (antagonist; pKd 8.4; human; PMID 9459568)
- amesergide (antagonist; pKi 8.0; rat; PMID 8450835)
- balovaptan (antagonist; pKd 11.6; human; PMID 31951127)
- glemanserin (antagonist; pKi 5.5; human; PMID 15322733)
- mesulergine (antagonist; pKi 7.4; rat; PMID 8450835)
- mesulergine (antagonist; pKi 8.5-8.8; human; PMID 15322733, 15107597, 9459568)
- metergoline (antagonist; pKi 8.2; rat; PMID 8450835)
- metergoline (antagonist; pKi 8.8; human; PMID 15322733)
- methiothepin (antagonist; pKi 8.7-9.2; human; PMID 15322733, 9459568)
- norfluoxetine (antagonist; pKi 5.3; human; PMID 11104741)
- piboserod (antagonist; pKi 6.3; human; PMID 11504648)
- piboserod (antagonist; pKi 6.6; human; PMID 15466450)
- piribedil (antagonist; pKi 5.9; human; PMID 12388666)
- rauwolscine (antagonist; pKi 7.8-8.4; human; PMID 9459568)
- rauwolscine (antagonist; pKi 7.4; rat; PMID 8450835)
- ritanserin (antagonist; pKi 8.7-9.2; human; PMID 15322733, 10188965, 9459568, 10455251)
- ritanserin (antagonist; pKi 8.3; rat; PMID 8450835)
- roxindole (antagonist; pKi 7.5; human; PMID 12388666)
- spiperone (antagonist; pKi 5.9-6.5; human; PMID 15322733, 8078486, 9459568)
- spiperone (antagonist; pKi 5.5; rat; PMID 8450835)
- spiramide (antagonist; pKi 6.0; human; PMID 15322733)
- spiroxatrine (antagonist; pKi 6.3-6.8; human; PMID 9459568)
- volinanserin (antagonist; pKi 6.0; human; PMID 15322733, 10188965)